VEGF signaling pathway ( VEGF signaling pathway )
Source: INOH, through Pathway Commons. Organism: Homo sapiens.
Genes (32): AKT1, AKT2, AKT3, BAD, KDR, MAPK11, MAPK12, MAPK13, MAPK14, MAPKAPK2, MAPKAPK3, PIK3CA, PIK3CB, PIK3CD, PIK3R1, PLCG1, PLCG2, PRKCA, PRKCB, PRKCD, PRKCE, PRKCG, PRKCH, PRKCI, PRKCQ, PRKCZ, RAF1, SH2D2A, VEGFA, VEGFB, VEGFC, VEGFD
Small molecules (4): 1-phosphatidyl-1D-myo-inositol 3,4,5-trisphosphate; 1-phosphatidyl-1D-myo-inositol 4,5-bisphosphate; 1D-myo-inositol 1,4,5-trisphosphate; diglyceride
These relations were computed from reaction records, so a cited paper may support only one of the underlying steps. Where INOH names a whole class, such as kinases, every member is listed, tested or not.

Network:
- 1-phosphatidyl-1D-myo-inositol 3,4,5-trisphosphate affects AKT1, AKT2, AKT3 [PMID 13678960, 17373657, 17988211].
- diglyceride affects PRKCA, PRKCB, PRKCG, PRKCH, PRKCI, PRKCZ [PMID 13678960]; PRKCD [PMID 11399424, 11749377, 13678960, 16216232, 16678913]; PRKCE [PMID 11749377, 13678960, 16678913]; PRKCQ [PMID 13678960, 15221855, 15343367].
- AKT1 changes the state of BAD [PMID 9346240, 9381178, 9580112, 9636168, 9651683, 10082559 and 121 more].
- AKT2 changes the state of BAD [PMID 9346240, 9381178, 10516287, 11438654, 14641020, 15123689 and 9 more].
- AKT3 changes the state of BAD [PMID 9346240, 9381178, 14641020, 15123689, 15134532, 15183529 and 6 more].
- KDR changes the state of AKT1, AKT3 [PMID 1374684, 1381348, 2466336, 2833705, 7543144, 7624799 and 118 more]; AKT2 [PMID 1374684, 1381348, 2466336, 2833705, 7543144, 7624799 and 123 more]; MAPK11, MAPK14 [PMID 9393975, 10744763, 13678960, 14724572, 15686620]; MAPK12, MAPK13 [PMID 9393975, 10744763, 13678960].
- MAPK11 changes the state of AKT1, AKT2, AKT3 [PMID 13678960, 15996891, 16303314]; MAPKAPK2 [PMID 8622688, 8626550, 8774846, 8846784, 9169478, 9393975 and 9 more]; MAPKAPK3 [PMID 8622688, 8626550, 8774846, 8846784, 9393975, 11369257 and 5 more].
- Each of MAPK12, MAPK13 changes the state of AKT1, AKT2, AKT3 [PMID 13678960, 15996891, 16303314]; MAPKAPK2, MAPKAPK3 [PMID 9393975, 11369257, 13678960].
- MAPK14 changes the state of AKT1, AKT2, AKT3 [PMID 13678960, 15996891, 16303314]; MAPKAPK2 [PMID 8622688, 8626550, 8774846, 8846784, 9169478, 9393975 and 43 more]; MAPKAPK3 [PMID 8622688, 8626550, 8774846, 8846784, 9393975, 11369257 and 5 more].
- MAPKAPK2 changes the state of AKT1 [PMID 8978681, 9228007, 9445477, 9690513, 9722592, 10377409 and 1248 more]; AKT2, AKT3 [PMID 13678960, 15996891, 16303314].
- Each of MAPKAPK3, RAF1 changes the state of AKT1, AKT2, AKT3 [PMID 13678960, 15996891, 16303314].
- PRKCA changes the state of AKT1 [PMID 8978681, 9228007, 9445477, 9690513, 9722592, 10377409 and 1347 more]; AKT2, AKT3 [PMID 13678960, 15996891, 16303314]; RAF1 [PMID 1386920, 7935389, 8321321, 8349614, 8637718, 10341237 and 29 more].
- PRKCB changes the state of AKT1 [PMID 8978681, 9228007, 9445477, 9690513, 9722592, 10377409 and 1347 more]; AKT2, AKT3 [PMID 13678960, 15996891, 16303314]; RAF1 [PMID 1386920, 8321321, 10341237, 10707049, 11032808, 11237210 and 4 more].
- PRKCD changes the state of AKT1 [PMID 13678960, 15996891, 16303314, 25523949, 30296409]; AKT2, AKT3 [PMID 13678960, 15996891, 16303314]; RAF1 [PMID 7925272, 7997267, 8321321, 9032297, 9148935, 9447970 and 10 more].
- Each of PRKCE, PRKCG, PRKCH, PRKCI, PRKCQ changes the state of AKT1, AKT2, AKT3 [PMID 13678960, 15996891, 16303314]; RAF1 [PMID 8321321, 10341237, 10707049, 11237210, 12843393, 13678960 and 1 more].
- PRKCZ changes the state of AKT1 [PMID 11723139, 11748077, 13678960, 15884057, 15996891, 16236484 and 1 more]; AKT2, AKT3 [PMID 13678960, 15996891, 16303314]; RAF1 [PMID 8321321, 10341237, 10707049, 10891480, 11237210, 12551925 and 3 more].
- 1-phosphatidyl-1D-myo-inositol 4,5-bisphosphate is consumed under control of PIK3CA [PMID 2174051, 7624799, 7713498, 8246984, 9113989, 10508235 and 13 more]; PIK3CB [PMID 2174051, 7624799, 7713498, 8246984, 9113989, 10508235 and 14 more]; PIK3CD [PMID 2174051, 7624799, 7713498, 8246984, 9113989, 10508235 and 12 more]; PIK3R1 [PMID 2174051, 7624799, 7713498, 8246984, 9113989, 12507995 and 3 more]; PLCG1 [PMID 1644792, 2167438, 7486687, 7607669, 7612006, 7633416 and 27 more]; PLCG2 [PMID 1644792, 2167438, 7607669, 7612006, 7633416, 7789993 and 26 more].
- 1-phosphatidyl-1D-myo-inositol 4,5-bisphosphate is used to produce 1D-myo-inositol 1,4,5-trisphosphate [PMID 7486687, 10579907, 11399424, 11672421, 11752597, 13678960 and 5 more]; 1-phosphatidyl-1D-myo-inositol 3,4,5-trisphosphate [PMID 10508235, 11406365, 12461567, 13678960, 15653324, 15734146 and 11 more]; diglyceride [PMID 1644792, 2167438, 7486687, 7607669, 7612006, 7633416 and 28 more].
- PIK3CA controls production of 1-phosphatidyl-1D-myo-inositol 3,4,5-trisphosphate [PMID 10508235, 10551845, 11406365, 12461567, 13678960, 15653324 and 7 more].
- PIK3CB controls production of 1-phosphatidyl-1D-myo-inositol 3,4,5-trisphosphate [PMID 8246984, 10508235, 10551845, 11406365, 11752399, 11916960 and 9 more].
- PIK3CD controls production of 1-phosphatidyl-1D-myo-inositol 3,4,5-trisphosphate [PMID 9113989, 10508235, 11406365, 12461567, 13678960, 15653324 and 6 more].
- PIK3R1 controls production of 1-phosphatidyl-1D-myo-inositol 3,4,5-trisphosphate [PMID 10551845, 13678960, 19036708].
- PLCG1 controls production of 1D-myo-inositol 1,4,5-trisphosphate [PMID 1319997, 1708307, 2558572, 3144974, 7486687, 8050374 and 34 more]; diglyceride [PMID 1644792, 2167438, 7486687, 7607669, 7612006, 7612269 and 31 more].
- PLCG2 controls production of 1D-myo-inositol 1,4,5-trisphosphate [PMID 1319997, 1708307, 2558572, 3144974, 8125934, 8316840 and 28 more]; diglyceride [PMID 1334462, 1644792, 2167438, 2196173, 7607669, 7612006 and 31 more].
- Found in complexes with one another: KDR, PIK3CA, PIK3R1, VEGFA, VEGFB, VEGFC, VEGFD [PMID 10372961, 10508235, 11114738, 13678960, 14681455, 15689573 and 7 more].
- Found in complexes with one another: KDR, PIK3CB, PIK3R1, VEGFA, VEGFB, VEGFC, VEGFD [PMID 10372961, 10508235, 11114738, 13678960, 14681455, 15689573 and 7 more].
- Found in complexes with one another: KDR, PIK3CD, PIK3R1, VEGFA, VEGFB, VEGFC, VEGFD [PMID 10372961, 10508235, 11114738, 13678960, 14681455, 15689573 and 6 more].
- Found in complexes with one another: KDR, PLCG1, VEGFA, VEGFB, VEGFC, VEGFD [PMID 13678960].
- Found in complexes with one another: KDR, PLCG2, VEGFA, VEGFB, VEGFC, VEGFD [PMID 13678960].
- Found in complexes with one another: KDR, SH2D2A, VEGFA, VEGFB, VEGFC, VEGFD [PMID 13678960].